syncytin-1
KEGG ortholog K24395
Symbol: ERVW-1

Functional classification:
* KEGG Orthology (KO) > Brite Hierarchies > Viral protein families > Viral fusion proteins
* Viral fusion proteins > Class I fusion proteins > Metazoa

Genes in model organisms:
* Homo sapiens (human): ERVW-1

References:
* Blond JL et al. Molecular characterization and placental expression of HERV-W, a new human endogenous retrovirus family. J Virol 73:1175-85 (1999) PMID:9882319
* Mi S et al. Syncytin is a captive retroviral envelope protein involved in human placental morphogenesis. Nature 403:785-9 (2000) PMID:10693809
